MNXR185602: reaction in the MetaNetX namespace

Reaction: 2 2,3,4-tribromo-1H-pyrrole (MNXM1100883) + 2 H(+) (MNXM1) + 2 Reduced-ferredoxins (MNXM681091) + O2 (MNXM735438) = 2 Oxidized-ferredoxins (MNXM588581) + hexabromo-2,2'-bipyrrole (MNXM818677) + 2 H2O (WATER)
Mass and charge balanced.
Compounds:
- 2,3,4-tribromo-1H-pyrrole (MNXM1100883; metacycM:CPD-20566), C4H2Br3N, charge 0, SMILES BrC1=CNC(Br)=C1Br
- H(+) (MNXM1; mnx:PROTON), H, charge 1, SMILES [H+]
- Reduced-ferredoxins (MNXM681091; seedM:cpd28082), Fe2S2*8, charge 5, SMILES [*][*][Fe+2]1([*][*])S[Fe+3]([*][*])([*][*])S1
- O2 (MNXM735438; chebi:15379), O2, charge 0, SMILES O=O
- Oxidized-ferredoxins (MNXM588581; seedM:cpd27757), Fe2S2*8, charge 6, SMILES [*][*][Fe+3]1([*][*])S[Fe+3]([*][*])([*][*])S1
- hexabromo-2,2'-bipyrrole (MNXM818677; metacycM:CPD-20553), C8H2Br6N2, charge 0, SMILES BrC1=C(Br)C(Br)=C(C2=C(Br)C(Br)=C(Br)N2)N1
- H2O (WATER; mnx:WATER), H2O, charge 0, SMILES [H]O[H]

The same reaction in each source database:
- ModelSEED rxn44221: O2 + 2 H+ + 2 Reduced-ferredoxins + 2 2,3,4-tribromo-1H-pyrrole = 2 H2O + 2 Oxidized-ferredoxins + hexabromo-2,2'-bipyrrole
